Relations of Homo sapiens CYP2A6 in HumanCyc, through Pathway Commons
The pairs below are inferred automatically from reactions and complexes. Any citations are for those, not for the pair itself.

CYP2A6 catalyses a step that follows the step catalysed by ADH1B [PMID 12726989]; AKR1C3 [PMID 19336506]; HSD17B2 [PMID 8099587, 9380738, 11940569]; HSD17B3 [PMID 8075637, 23856005]; HSD17B6; HSD3B1 [PMID 2770297]; HSD3B2 [PMID 2770297].
CYP2A6 catalyses a step that precedes the step catalysed by AKR1B1 [PMID 1537826]; HSD17B2 [PMID 11940569]; MTHFD1 [PMID 1881876]; MTHFD1L [PMID 16171773]; SULT1E1.
CYP2A6 controls consumption of (-)-cotinine [PMID 2362266, 3557628, 8079500, 8627511, 10409404, 12024803 and 7 more].
CYP2A6 controls production of 5'-Hydroxycotinine [PMID 10409404, 15734728]; N'-Hydroxymethylnorcotinine [PMID 8079500, 10409404, 15734728]; trans-3-hydroxycotinine [PMID 2362266, 3557628, 8627511, 12024803, 13872096, 16141602 and 2 more].